Pathway figure: IL-7 effect on restoring 4-1BB signal transducer in HCV-specific CD8 T cells
Paper: Gamma-Chain Receptor Cytokines & PD-1 Manipulation to Restore HCV-Specific CD8+ T Cell Response during Chronic Hepatitis C. Julia Peña-Asensio, et al. Cells. 2021 Mar;10(3):538. PMC8001543, F4
Candidate Homo sapiens genes, from OCR of the figure and alias matching: ELL, TRAF1, TGFB1, APC

Caption: IL-7 effect on restoring 4-1BB signal transducer in HCV-specific CD8 T cells. TGFβ-1 induced by HCV infection promotes TRAF1 loss avoiding 4-1BB signalling. IL-7 counteracts this effect making these cells sensitive to 4-1BB triggering. This treatment restores reactivity in the less advanced cases. Those more progressed patients also need the PD-1/PD-L1 pathway blockade. Finally, patients with long-lasting disease and rapid rate of liver fibrosis are not restorable. 4-1BB: tumour necrosis factor receptor superfamily member 9, 4-1BBL: 4-1BB ligand, TGFb-1: tumour necrosis factor β1, PD-1: Programmed cell death protein 1, PD-L1: Programmed Death-ligand 1.
